Organism: Campylobacter jejuni subsp. jejuni serotype O:2 (strain ATCC 700819 / NCTC 11168)

Sub-pathway: (S)-tetrahydrodipicolinate from L-aspartate
Step 2 of 4: Aspartate-semialdehyde dehydrogenase, gene asd (Cj1023c), UniProt Q59291, EC 1.2.1.11
  L-aspartate 4-semialdehyde + phosphate + NADP(+) = 4-phospho-L-aspartate + NADPH + H(+) [RHEA:24284]
  Function: Catalyzes the NADPH-dependent formation of L-aspartate-semialdehyde (L-ASA) by the reductive dephosphorylation of L-aspartyl-4-phosphate.
  Evidence for the pathway: by sequence model
Step 3 of 4: 4-hydroxy-tetrahydrodipicolinate synthase, gene dapA (Cj0806), UniProt Q9PPB4, EC 4.3.3.7
  L-aspartate 4-semialdehyde + pyruvate = (2S,4S)-4-hydroxy-2,3,4,5-tetrahydrodipicolinate + H2O + H(+) [RHEA:34171]
  Location: Cytoplasm
  Evidence for the pathway: by sequence model
Step 4 of 4: 4-hydroxy-tetrahydrodipicolinate reductase, gene dapB (Cj0197c), UniProt Q9PIT2, EC 1.17.1.8
  (S)-2,3,4,5-tetrahydrodipicolinate + NAD(+) + H2O = (2S,4S)-4-hydroxy-2,3,4,5-tetrahydrodipicolinate + NADH + H(+) [RHEA:35323]
  (S)-2,3,4,5-tetrahydrodipicolinate + NADP(+) + H2O = (2S,4S)-4-hydroxy-2,3,4,5-tetrahydrodipicolinate + NADPH + H(+) [RHEA:35331]
  Location: Cytoplasm
  Function: Catalyzes the conversion of 4-hydroxy-tetrahydrodipicolinate (HTPA) to tetrahydrodipicolinate.
  Evidence for the pathway: by sequence model

Sub-pathway: LL-2,6-diaminopimelate from (S)-tetrahydrodipicolinate (succinylase route)
Step 1 of 3: 2,3,4,5-tetrahydropyridine-2,6-dicarboxylate N-succinyltransferase, gene dapD (Cj1605c), UniProt Q0P823, EC 2.3.1.117
  (S)-2,3,4,5-tetrahydrodipicolinate + succinyl-CoA + H2O = (S)-2-succinylamino-6-oxoheptanedioate + CoA [RHEA:17325]
  Location: Cytoplasm
  Evidence for the pathway: by sequence model
Step 3 of 3: Succinyl-diaminopimelate desuccinylase, gene dapE (Cj1048c), UniProt Q0P9K4, EC 3.5.1.18
  N-succinyl-(2S,6S)-2,6-diaminopimelate + H2O = (2S,6S)-2,6-diaminopimelate + succinate [RHEA:22608]
  Cofactors: Zn(2+), Co(2+)
  Evidence for the pathway: by sequence model

Sub-pathway: DL-2,6-diaminopimelate from LL-2,6-diaminopimelate
Step 1 of 1: Diaminopimelate epimerase, gene dapF (Cj1531), UniProt Q9PMD8, EC 5.1.1.7
  (2S,6S)-2,6-diaminopimelate = meso-2,6-diaminopimelate [RHEA:15393]
  Location: Cytoplasm
  Evidence for the pathway: by sequence model

Sub-pathway: L-lysine from DL-2,6-diaminopimelate
Step 1 of 1: Diaminopimelate decarboxylase, gene lysA (Cj0314), UniProt Q9PII5, EC 4.1.1.20
  meso-2,6-diaminopimelate + H(+) = L-lysine + CO2 [RHEA:15101]
  Cofactors: pyridoxal 5'-phosphate
  Function: Specifically catalyzes the decarboxylation of meso-diaminopimelate (meso-DAP) to L-lysine.
  Evidence for the pathway: by sequence model

Pathway: L-lysine biosynthesis via DAP pathway (amino-acid biosynthesis) in Campylobacter jejuni subsp. jejuni serotype O:2 (strain ATCC 700819 / NCTC 11168).
